Relations of Homo sapiens MAPK1IP1L in Comparative Toxicogenomics Database, through Pathway Commons

MAPK1IP1L is affected by Delta(9)-tetrahydrocannabinol [PMID 29691375]; FR900359 [PMID 37730182]; aflatoxin B1 [PMID 27153756]; all-trans-retinoic acid [PMID 23724009]; aristolochic acid A [PMID 33212167]; benzo[a]pyrene diol epoxide I [PMID 26238291]; bisphenol A [PMID 25047013, 26512966, 31601247, 33221593]; cadmium atom [PMID 35301059]; caffeine [PMID 35688186]; cisplatin [PMID 27392435, 33545341]; cyclosporin A [PMID 25562108]; deguelin [PMID 33512557]; dicrotophos [PMID 28302478]; diethyl maleate [PMID 33545341]; fulvestrant [PMID 31601247]; hydrogen peroxide [PMID 18951874]; ivermectin [PMID 32959892]; paracetamol [PMID 22230336]; theophylline [PMID 18951874]; urethane [PMID 28818685]; valproic acid [PMID 29154799].